Reaction: 3-Prime-Ribonucleoside-Monophosphates = Cyclic-2-3-Ribonucleoside-Monophosphates + H2O
Not balanced or not checked.

The same reaction in each source database:
- ModelSEED: H2O + Cyclic-2-3-Ribonucleoside-Monophosphates = H+ + 3-Prime-Ribonucleoside-Monophosphates

Names: 2',3'-cyclic nucleotidase; 2',3 '-cyclic AMP phosphodiesterase; 2',3'-cyclic AMP 2'-phosphohydrolase; 2',3'-cyclic nucleoside monophosphate phosphodiesterase; 2',3'-cyclic nucleotide phosphohydrolase; 2',3'-cyclic-nucleotide 2'-phosphodiesterase; 2':3'-cyclic nucleotide phosphodiesterase:3'-nucleotidase; 2':3'-cyclic phosphodiesterase; CYCPHOSDIESTER-RXN.c; cyclic 2',3'-nucleotide 2'-phosphodiesterase; cyclic 2',3'-nucleotide phosphodiesterase; cyclic phosphodiesterase:3'-nucleotidase; nucleoside-2',3'-cyclic-phosphate 3'-nucleotidohydrolase; ribonucleoside 2',3'-cyclic phosphate diesterase; CYCPHOSDIESTER-RXN.p
EC numbers: 3.1.4.16 (2',3'-cyclic-nucleotide 2'-phosphodiesterase)
Source identifiers: ModelSEED rxn19336, ModelSEED rxn19337
MetaNetX MNXR175378
